Operon: fliE
Species: Escherichia coli K-12 MG1655
Database: RegulonDB 14.5
Location: 2012700-2013014, reverse strand
Promoter sequences: the transcription start is the capital letter

Genes in order:
1. fliE (b1937): flagellar protein FliE

Transcription units:
- fliE, from promoter fliEp1 (sigma70), start -22 from fliE, sequence cgtttttttgttgctatttagcgcctttgtcttattgacttactggtaggctttgctaccAgaaattatccgggagacgag; activated by FlhDC; repressed by CsgD. Weak evidence, PMID 15941987, 31271063.
- fliE, from promoter fliEp2 (sigma28), start -79 from fliE, sequence gaaaaattgacgctcccattatttgtgctttcgtttttttctatccgccaataaacccgtTtttttgttgctatttagcgc; repressed by CsgD. Strong evidence, PMID 1551848, 31271063.
